Reaction: ATP + Thiosulfate <-> Diphosphate + Adenylylthiosulfate (SABIO-RK)

Spinacia oleracea: sulfate adenylyltransferase (EC 2.7.7.4). Source: ATP sulfurylase from higher plants: kinetic and structural characterization of the chloroplast and cytosol enzymes from spinach leaf (PMID 8274013).
  - Thiosulfate + ATP => Diphosphate + Adenylylthiosulfate; tissue leaf; cofactor Mg2+